Organism: Poecilia reticulata (Guppy) (Acanthophacelus reticulatus)

Sub-pathway: tetrahydrobiopterin from 7,8-dihydroneopterin triphosphate
Step 1 of 3: 6-pyruvoyl tetrahydrobiopterin synthase, gene pts, UniProt Q90W95, EC 4.2.3.12
  7,8-dihydroneopterin 3'-triphosphate = 6-pyruvoyl-5,6,7,8-tetrahydropterin + triphosphate + H(+) [RHEA:22048]
  Cofactors: Zn(2+)
  Function: Involved in the biosynthesis of tetrahydrobiopterin, an essential cofactor of aromatic amino acid hydroxylases. Catalyzes the transformation of 7,8-dihydroneopterin triphosphate into 6-pyruvoyl tetrahydropterin.

Pathway: tetrahydrobiopterin biosynthesis (cofactor biosynthesis) in Poecilia reticulata (Guppy) (Acanthophacelus reticulatus).
